nordihydrocapsaicin
organism not stated, Comparative Toxicogenomics Database, MeSH C517386

Interactions in context:
- nordihydrocapsaicin analog inhibits the reaction [1-oleoyl-2-acetylglycerol results in increased activity of TRPV1 protein] (PMID 18826653)
- nordihydrocapsaicin analog inhibits the reaction [Capsaicin results in increased activity of TRPV1 protein] (PMID 18826653)
